# Squalene synthase (FDFT1, UniProt P37268)

Organism: Homo sapiens
Cofactors: Magnesium
EC: 2.5.1.21

## Reactions catalysed
2 Farnesyl pyrophosphate + NADPH => Squalene + NADP + 2 Pyrophosphate
Presqualene diphosphate => Squalene + 2 Phosphate
2 Farnesyl pyrophosphate + Hydrogen Ion + NADPH => 2 Pyrophosphate + NADP + Squalene